Organism: Pseudomonas aeruginosa PAO1
Location: Unknown
General function: proteolysis
Specific function: metalloendopeptidase activity, metallopeptidase activity

Protein: hypothetical protein (PA5047)